# cg0019 regulon

Organism: Corynebacterium glutamicum ATCC 13032
Source: CoryneRegNet 7

Activated targets (1):
- cg0018: predicted
